N-(2-(4-(2-methoxyphenyl)-1-piperazinyl)ethyl)-N-(2-pyridinyl)cyclohexanecarboxamide
Mus musculus, Comparative Toxicogenomics Database, MeSH C090413

Interactions in context:
- N-(2-(4-(2-methoxyphenyl)-1-piperazinyl)ethyl)-N-(2-pyridinyl)cyclohexanecarboxamide inhibits the reaction [8-Hydroxy-2-(di-n-propylamino)tetralin results in increased expression of AIF1 protein] (PMID 30366073)
- N-(2-(4-(2-methoxyphenyl)-1-piperazinyl)ethyl)-N-(2-pyridinyl)cyclohexanecarboxamide inhibits the reaction [8-Hydroxy-2-(di-n-propylamino)tetralin results in increased expression of BAX protein] (PMID 30366073)
- N-(2-(4-(2-methoxyphenyl)-1-piperazinyl)ethyl)-N-(2-pyridinyl)cyclohexanecarboxamide inhibits the reaction [8-Hydroxy-2-(di-n-propylamino)tetralin results in decreased expression of BCL2 protein] (PMID 30366073)
- N-(2-(4-(2-methoxyphenyl)-1-piperazinyl)ethyl)-N-(2-pyridinyl)cyclohexanecarboxamide inhibits the reaction [8-Hydroxy-2-(di-n-propylamino)tetralin results in decreased expression of BCL2L1 protein] (PMID 30366073)
- N-(2-(4-(2-methoxyphenyl)-1-piperazinyl)ethyl)-N-(2-pyridinyl)cyclohexanecarboxamide inhibits the reaction [8-Hydroxy-2-(di-n-propylamino)tetralin results in increased cleavage of CASP3 protein] (PMID 30366073)
- [N-(2-(4-(2-methoxyphenyl)-1-piperazinyl)ethyl)-N-(2-pyridinyl)cyclohexanecarboxamide binds to and results in decreased activity of HTR1A protein] which results in increased activity of DDC protein (PMID 16415089)
- N-(2-(4-(2-methoxyphenyl)-1-piperazinyl)ethyl)-N-(2-pyridinyl)cyclohexanecarboxamide binds to and results in decreased activity of HTR1A protein (PMID 15136721, 16415089)
- N-(2-(4-(2-methoxyphenyl)-1-piperazinyl)ethyl)-N-(2-pyridinyl)cyclohexanecarboxamide inhibits the reaction [8-Hydroxy-2-(di-n-propylamino)tetralin promotes the reaction [NCF1 protein binds to HTR1A protein]] (PMID 30366073)
- N-(2-(4-(2-methoxyphenyl)-1-piperazinyl)ethyl)-N-(2-pyridinyl)cyclohexanecarboxamide inhibits the reaction [8-Hydroxy-2-(di-n-propylamino)tetralin promotes the reaction [PRKCD protein binds to HTR1A protein]] (PMID 30366073)
- N-(2-(4-(2-methoxyphenyl)-1-piperazinyl)ethyl)-N-(2-pyridinyl)cyclohexanecarboxamide inhibits the reaction [8-Hydroxy-2-(di-n-propylamino)tetralin results in increased expression of HTR1A mRNA] (PMID 30366073)
- N-(2-(4-(2-methoxyphenyl)-1-piperazinyl)ethyl)-N-(2-pyridinyl)cyclohexanecarboxamide inhibits the reaction [8-Hydroxy-2-(di-n-propylamino)tetralin results in increased expression of HTR1A protein] (PMID 30366073)
- N-(2-(4-(2-methoxyphenyl)-1-piperazinyl)ethyl)-N-(2-pyridinyl)cyclohexanecarboxamide inhibits the reaction [8-Hydroxy-2-(di-n-propylamino)tetralin results in increased expression of IFNG protein] (PMID 30366073)
- N-(2-(4-(2-methoxyphenyl)-1-piperazinyl)ethyl)-N-(2-pyridinyl)cyclohexanecarboxamide inhibits the reaction [8-Hydroxy-2-(di-n-propylamino)tetralin results in increased expression of IL6 protein] (PMID 30366073)
- N-(2-(4-(2-methoxyphenyl)-1-piperazinyl)ethyl)-N-(2-pyridinyl)cyclohexanecarboxamide inhibits the reaction [8-Hydroxy-2-(di-n-propylamino)tetralin promotes the reaction [NCF1 protein binds to PRKCD protein]] (PMID 30366073)
- N-(2-(4-(2-methoxyphenyl)-1-piperazinyl)ethyl)-N-(2-pyridinyl)cyclohexanecarboxamide inhibits the reaction [8-Hydroxy-2-(di-n-propylamino)tetralin results in increased phosphorylation of and affects the localization of NCF1 protein] (PMID 30366073)
- N-(2-(4-(2-methoxyphenyl)-1-piperazinyl)ethyl)-N-(2-pyridinyl)cyclohexanecarboxamide inhibits the reaction [8-Hydroxy-2-(di-n-propylamino)tetralin results in increased expression of PTGS2 protein] (PMID 30366073)

Effects on cell and tissue processes:
- N-(2-(4-(2-methoxyphenyl)-1-piperazinyl)ethyl)-N-(2-pyridinyl)cyclohexanecarboxamide inhibits the reaction [8-Hydroxy-2-(di-n-propylamino)tetralin affects behavior] (PMID 30366073)
- N-(2-(4-(2-methoxyphenyl)-1-piperazinyl)ethyl)-N-(2-pyridinyl)cyclohexanecarboxamide analog inhibits the reaction [Cannabidiol inhibits the reaction [[Silver Nitrate results in increased susceptibility to Capsaicin] which results in increased behavioral response to chemical pain]], in Cornea (PMID 29450258)
- N-(2-(4-(2-methoxyphenyl)-1-piperazinyl)ethyl)-N-(2-pyridinyl)cyclohexanecarboxamide inhibits the reaction [[Cannabidiol co-treated with Naltrexone] results in decreased behavioral response to ethanol] (PMID 29859012)
- N-(2-(4-(2-methoxyphenyl)-1-piperazinyl)ethyl)-N-(2-pyridinyl)cyclohexanecarboxamide inhibits the reaction [8-Hydroxy-2-(di-n-propylamino)tetralin results in increased lipid catabolic process], in Hypothalamus (PMID 30366073)
- N-(2-(4-(2-methoxyphenyl)-1-piperazinyl)ethyl)-N-(2-pyridinyl)cyclohexanecarboxamide affects the reaction [AVPR1A protein affects the reaction [Dronabinol results in decreased locomotion]] (PMID 28905207)
- N-(2-(4-(2-methoxyphenyl)-1-piperazinyl)ethyl)-N-(2-pyridinyl)cyclohexanecarboxamide inhibits the reaction [8-Hydroxy-2-(di-n-propylamino)tetralin results in increased NAD(P)H oxidase H2O2-forming activity], in Hypothalamus (PMID 30366073)
- N-(2-(4-(2-methoxyphenyl)-1-piperazinyl)ethyl)-N-(2-pyridinyl)cyclohexanecarboxamide inhibits the reaction [Fluvoxamine results in decreased negative regulation of locomotion involved in locomotory behavior] (PMID 19958758)
- N-(2-(4-(2-methoxyphenyl)-1-piperazinyl)ethyl)-N-(2-pyridinyl)cyclohexanecarboxamide analog inhibits the reaction [Cannabidiol inhibits the reaction [[Silver Nitrate results in increased susceptibility to Capsaicin] which results in increased neutrophil migration]], in Cornea (PMID 29450258)
- N-(2-(4-(2-methoxyphenyl)-1-piperazinyl)ethyl)-N-(2-pyridinyl)cyclohexanecarboxamide inhibits the reaction [8-Hydroxy-2-(di-n-propylamino)tetralin results in increased protein oxidation], in Hypothalamus (PMID 30366073)
- N-(2-(4-(2-methoxyphenyl)-1-piperazinyl)ethyl)-N-(2-pyridinyl)cyclohexanecarboxamide inhibits the reaction [8-Hydroxy-2-(di-n-propylamino)tetralin results in increased reactive oxygen species biosynthetic process], in Hypothalamus (PMID 30366073)
- N-(2-(4-(2-methoxyphenyl)-1-piperazinyl)ethyl)-N-(2-pyridinyl)cyclohexanecarboxamide inhibits the reaction [Plant Extracts affects regulation of transmission of nerve impulse], in Brain (PMID 34999156)
- N-(2-(4-(2-methoxyphenyl)-1-piperazinyl)ethyl)-N-(2-pyridinyl)cyclohexanecarboxamide inhibits the reaction [8-Hydroxy-2-(di-n-propylamino)tetralin results in increased serotonin metabolic process], in Hypothalamus (PMID 30366073)
